Ortholog: ankyrin repeat and SOCS box protein 12
KEGG ortholog K10334
Symbol: ASB12

## Genes in model organisms
Homo sapiens (human): ASB12
Mus musculus (house mouse): Asb12
Rattus norvegicus (rat): Asb12
